PEA15
Type: protein
Organism: Homo sapiens
Identifier: Q15121
Protein name: Astrocytic phosphoprotein PEA-15

Curated causal relations that act on it:
1. AKT (protein family: AKT1, AKT2, AKT3) up-regulates the activity of PEA15 by phosphorylation at Ser116 (KDIIRQPsEEEIIKL).
  Evidence (PMID 12808093; Homo sapiens, HEK-293 cell): Protein kinase b/akt binds and phosphorylates ped/pea-15, stabilizing its antiapoptotic action.
2. AKT1 (RAC-alpha serine/threonine-protein kinase) up-regulates the activity of PEA15 by phosphorylation at Ser116 (KDIIRQPsEEEIIKL).
  Evidence (PMID 12808093; Homo sapiens, HEK-293 cell): Protein kinase b/akt binds and phosphorylates ped/pea-15, stabilizing its antiapoptotic action.
3. CAMK2A (Calcium/calmodulin-dependent protein kinase type II subunit alpha) up-regulates PEA15 by phosphorylation at Ser116 (KDIIRQPsEEEIIKL).
  Evidence (PMID 15916534; Homo sapiens): Pea-15 is a phosphoprotein containing a ser-104 phosphorylated by protein kinase c and a ser-116 phosphorylated by camkii (calcium/calmodulin-dependent protein kinase ii) or akt. Phosphorylation of ser-104 is implicated in the regulation of glucose metabolism, while phosphorylation at ser-116 is required for pea-15 recruitment to the disc (death-initiation signalling complex)
4. HTRA2 (Serine protease HTRA2, mitochondrial) down-regulates PEA15 by binding.
  Evidence (PMID 15328349; Homo sapiens): Htra2 promotes cell death by binding and degrading the anti-apoptotic protein pea15
5. PRKCA (Protein kinase C alpha type) down-regulates PEA15 by phosphorylation at Ser104 (TKLTRIPsAKKYKDI).
  Evidence (PMID 15917297; Homo sapiens, breast): Pea-15 is phosphorylated on two ser residues, ser104 and ser116. Protein kinase c (pkc) phosphorylates ser104 / we report that phosphorylation of pea-15 blocks its interaction with erk1/2 in vitro and in vivo and that phosphorylation of both ser104 and ser116 is required for this effect.
6. RUNX3 (Runt-related transcription factor 3) represses the expression of PEA15 by transcriptional regulation (indirect).
  Evidence (PMID 17956589; Homo sapiens, MKN-1 cell): Comprehensive analysis using a cDNA microarray showed that RUNX3 upregulated 17 apoptosis-related genes (including FADD, TRAF6, caspase-2, ING1, ING4, Calpain 10, and DNase1) and downregulated 135 apoptosis-related genes (including FLIP, PEA15, TXN2, HSPD1, IKK, and TIAL1) in MKN-1 cells.
7. CAMK2G (Calcium/calmodulin-dependent protein kinase type II subunit gamma) acts, with unknown effect, on PEA15 by phosphorylation at Ser116 (KDIIRQPsEEEIIKL).
  Evidence (PMID 9721757; astrocyte): Partly purified PEA-15 was a substrate in vitro for CaMKII, but not for casein kinase II. Two-dimensional phosphopeptide mapping demonstrated that the site phosphorylated in vitro by CaMKII was also phosphorylated in intact astrocytes in response to endothelin. CaMKII phosphorylated selectively Ser116 and had no effect on Ser104, but in vitro phosphorylation by CaMKII appeared to facilitate further phosphorylation by protein kinase C.